kanamycin nucleotidyltransferase (EC 2.7.7.-): catalytic mechanism

Kanamycin nucleotidyltransferase (KNTase) is a plasmid encoded enzyme responsible for some types of bacterial resistance to aminoglycosides. It catalyses the transfer of a nucleoside monophosphate group onto the 4' hydroxyl group of kanamycin, causing deactivation of this drug. The enzyme is also capable of deactivating many other drugs including neomycins, and can utilise ATP, GTP, CTP, TTP or UTP as the NMP donor.
Reference protein: Aminoglycoside nucleotidyltransferase (4'), knt (P05057) of Staphylococcus aureus
Reaction: ATP(4-) (CHEBI:30616) + kanamycin A (CHEBI:17630) => diphosphate(3-) (CHEBI:33019) + 4'-adenylkanamycin A (CHEBI:137400)

Catalytic residues:
- Glu52 (Glu52 in PDB 1kny chain B, CATH 3.30.460.10): metal ligand
- Asp50 (Asp50 in PDB 1kny chain B, CATH 3.30.460.10), main-C: metal ligand
- Glu145 (Glu145 in PDB 1kny chain A, CATH 1.20.120.330): activator, proton acceptor, proton donor
- Lys149 (Lys149 in PDB 1kny chain A, CATH 1.20.120.330): electrostatic stabiliser, polar interaction

Mechanism proposal 1 (rating 3 of 3): Kanamycin nucleotidyltransferase catalyses a single in-line displacement attack by the 4' hydroxyl group of kanamycin on the alpha phosphate of the NTP. The leaving group is pyrophosphate. As is typical for enzymatic phosphodiester reactions, the substitution is concerted with a slightly associative transition-state. Glu 145 acts as a base to deprotonate the attacking 4' hydroxyl group, while Lys 149 functions to stabilise the accumulation of negative charge on the alpha phosphate oxygens in the transition state. An Mg2+ ion coordinates the beta and gamma phosphates, so stabilising the departing pyrophosphate leaving group. Deprotonation of Glu 145 can occur to regenerate the active site ready for another round of catalysis such as a water molecule picking the proton up.
Step 1. Glu45 abstracts the proton on the 4' hydroxyl group in kanamycin. This activates the group for nucleophilic attack of the alpha phosphate on ATP. Lys149 stabilises the negatively charged transition state.
Step 2. Solvent water molecule deprotonates Glu145 to regenerate active site.
Chemical components: overall product formed, bimolecular nucleophilic substitution, proton transfer, overall reactant used, native state of enzyme regenerated
References: doi:10.1006/bioo.1999.1144; Structural investigation of the antibiotic and ATP-binding sites in kanamycin nucleotidyltransferase (PMID:7577914); Enzymatic Mechanisms of Phosphate and Sulfate Transfer (PMID:16895327)
